MNXR122495: reaction in the MetaNetX namespace

Reaction: a reduced two electron carrier + 7a-Hydroxy-o-carbamoyl-deacetylcephalosporin C = O-Carbamoyl-deacetylcephalosporin C + Acceptor + H2O
Not balanced or not checked.

The same reaction in each source database:
- MetaCyc RXN-8811: O-carbamoyl-deacetylcephalosporin C + H2O + an oxidized electron carrier => 7-alpha-hydroxy-O-carbamoyl-deacetylcephalosporin C + a reduced two electron carrier
- ModelSEED rxn47490: H2O + O-Carbamoyl-deacetylcephalosporin C + Acceptor = 7a-Hydroxy-o-carbamoyl-deacetylcephalosporin C + Donor-H2
